epicatechin gallate
Homo sapiens, Comparative Toxicogenomics Database, MeSH C062669

Epicatechin gallate results in increased activity of protein:
- CASP3 (PMID 21945981)
- G6PD (PMID 26187476)
- NR1H4 (PMID 22178739)

Epicatechin gallate results in increased expression of mRNA:
- ABCB11, NR0B2 (PMID 22178739)

Epicatechin gallate results in increased phosphorylation of protein:
- MAPK1, MAPK3 (PMID 21945981)

Epicatechin gallate results in decreased phosphorylation of protein:
- AKT1 (PMID 21945981)

Epicatechin gallate results in increased expression of protein:
- BAD (PMID 21945981)

Epicatechin gallate results in increased expression of protein alternative form:
- BCL2L1 (PMID 21945981)

Epicatechin gallate results in decreased activity of protein:
- TOP2A (PMID 16536579)

Interactions in context:
- 2-(4-morpholinyl)-8-phenyl-4H-1-benzopyran-4-one inhibits the reaction [[Gallic Acid co-treated with gallocatechol co-treated with epigallocatechin gallate co-treated with epicatechin gallate] inhibits the reaction [Hydrogen Peroxide results in decreased phosphorylation of AKT1 protein]] (PMID 29061316)
- BMAL1 protein affects the reaction [[Gallic Acid co-treated with gallocatechol co-treated with epigallocatechin gallate co-treated with epicatechin gallate] inhibits the reaction [Hydrogen Peroxide results in decreased phosphorylation of AKT1 protein]] (PMID 29061316)
- [Gallic Acid co-treated with gallocatechol co-treated with epigallocatechin gallate co-treated with epicatechin gallate] inhibits the reaction [Hydrogen Peroxide results in decreased phosphorylation of AKT1 protein] (PMID 29061316)
- 2-(4-morpholinyl)-8-phenyl-4H-1-benzopyran-4-one inhibits the reaction [[Gallic Acid co-treated with gallocatechol co-treated with epigallocatechin gallate co-treated with epicatechin gallate] inhibits the reaction [Hydrogen Peroxide results in decreased expression of BDNF protein]] (PMID 29061316)
- BMAL1 protein affects the reaction [[Gallic Acid co-treated with gallocatechol co-treated with epigallocatechin gallate co-treated with epicatechin gallate] inhibits the reaction [Hydrogen Peroxide results in decreased expression of BDNF protein]] (PMID 29061316)
- [Gallic Acid co-treated with gallocatechol co-treated with epigallocatechin gallate co-treated with epicatechin gallate] inhibits the reaction [Hydrogen Peroxide results in decreased expression of BDNF protein] (PMID 29061316)
- BMAL1 protein affects the reaction [[Gallic Acid co-treated with gallocatechol co-treated with epigallocatechin gallate co-treated with epicatechin gallate] affects the localization of NFE2L2 protein] (PMID 29061316)
- BMAL1 protein affects the reaction [[Gallic Acid co-treated with gallocatechol co-treated with epigallocatechin gallate co-treated with epicatechin gallate] inhibits the reaction [Hydrogen Peroxide results in decreased expression of BNIP3 protein]] (PMID 29061316)
- BMAL1 protein affects the reaction [[Gallic Acid co-treated with gallocatechol co-treated with epigallocatechin gallate co-treated with epicatechin gallate] inhibits the reaction [Hydrogen Peroxide results in decreased expression of COX2 protein]] (PMID 29061316)
- BMAL1 protein affects the reaction [[Gallic Acid co-treated with gallocatechol co-treated with epigallocatechin gallate co-treated with epicatechin gallate] inhibits the reaction [Hydrogen Peroxide results in decreased expression of COX4 protein]] (PMID 29061316)
- BMAL1 protein affects the reaction [[Gallic Acid co-treated with gallocatechol co-treated with epigallocatechin gallate co-treated with epicatechin gallate] inhibits the reaction [Hydrogen Peroxide results in decreased expression of COX6C mRNA]] (PMID 29061316)
- BMAL1 protein affects the reaction [[Gallic Acid co-treated with gallocatechol co-treated with epigallocatechin gallate co-treated with epicatechin gallate] inhibits the reaction [Hydrogen Peroxide results in decreased expression of DNM1 protein]] (PMID 29061316)
- BMAL1 protein affects the reaction [[Gallic Acid co-treated with gallocatechol co-treated with epigallocatechin gallate co-treated with epicatechin gallate] inhibits the reaction [Hydrogen Peroxide results in decreased expression of FIS1 protein]] (PMID 29061316)
- BMAL1 protein affects the reaction [[Gallic Acid co-treated with gallocatechol co-treated with epigallocatechin gallate co-treated with epicatechin gallate] inhibits the reaction [Hydrogen Peroxide results in decreased expression of MFN1 protein]] (PMID 29061316)
- BMAL1 protein affects the reaction [[Gallic Acid co-treated with gallocatechol co-treated with epigallocatechin gallate co-treated with epicatechin gallate] inhibits the reaction [Hydrogen Peroxide results in decreased expression of ND1 protein]] (PMID 29061316)
- BMAL1 protein affects the reaction [[Gallic Acid co-treated with gallocatechol co-treated with epigallocatechin gallate co-treated with epicatechin gallate] inhibits the reaction [Hydrogen Peroxide results in decreased expression of NDUFS1 mRNA]] (PMID 29061316)
- BMAL1 protein affects the reaction [[Gallic Acid co-treated with gallocatechol co-treated with epigallocatechin gallate co-treated with epicatechin gallate] inhibits the reaction [Hydrogen Peroxide results in decreased expression of UQCRC2 protein]] (PMID 29061316)
- BMAL1 protein affects the reaction [[Gallic Acid co-treated with gallocatechol co-treated with epigallocatechin gallate co-treated with epicatechin gallate] inhibits the reaction [Hydrogen Peroxide results in decreased phosphorylation of CREB1 protein]] (PMID 29061316)
- BMAL1 protein affects the reaction [[Gallic Acid co-treated with gallocatechol co-treated with epigallocatechin gallate co-treated with epicatechin gallate] results in increased expression of HMOX1 protein] (PMID 29061316)
- BMAL1 protein affects the reaction [[Gallic Acid co-treated with gallocatechol co-treated with epigallocatechin gallate co-treated with epicatechin gallate] results in increased expression of NQO1 protein] (PMID 29061316)
- [Gallic Acid co-treated with gallocatechol co-treated with epigallocatechin gallate co-treated with epicatechin gallate] affects the reaction [Hydrogen Peroxide affects the expression of BMAL1 mRNA] (PMID 29061316)
- [Gallic Acid co-treated with gallocatechol co-treated with epigallocatechin gallate co-treated with epicatechin gallate] affects the reaction [Hydrogen Peroxide affects the expression of BMAL1 protein] (PMID 29061316)
- [Gallic Acid co-treated with gallocatechol co-treated with epigallocatechin gallate co-treated with epicatechin gallate] inhibits the reaction [Hydrogen Peroxide results in decreased expression of BNIP3 protein] (PMID 29061316)
- [Gallic Acid co-treated with gallocatechol co-treated with epigallocatechin gallate co-treated with epicatechin gallate] affects the reaction [Hydrogen Peroxide affects the expression of CLOCK mRNA] (PMID 29061316)
- [Gallic Acid co-treated with gallocatechol co-treated with epigallocatechin gallate co-treated with epicatechin gallate] affects the reaction [Hydrogen Peroxide affects the expression of CLOCK protein] (PMID 29061316)
- [Gallic Acid co-treated with gallocatechol co-treated with epigallocatechin gallate co-treated with epicatechin gallate] inhibits the reaction [Hydrogen Peroxide results in decreased expression of COX2 protein] (PMID 29061316)
- [Gallic Acid co-treated with gallocatechol co-treated with epigallocatechin gallate co-treated with epicatechin gallate] inhibits the reaction [Hydrogen Peroxide results in decreased expression of COX4 protein] (PMID 29061316)
- [Gallic Acid co-treated with gallocatechol co-treated with epigallocatechin gallate co-treated with epicatechin gallate] inhibits the reaction [Hydrogen Peroxide results in decreased expression of COX6C mRNA] (PMID 29061316)
- 2-(4-morpholinyl)-8-phenyl-4H-1-benzopyran-4-one inhibits the reaction [[Gallic Acid co-treated with gallocatechol co-treated with epigallocatechin gallate co-treated with epicatechin gallate] inhibits the reaction [Hydrogen Peroxide results in decreased phosphorylation of CREB1 protein]] (PMID 29061316)
- [Gallic Acid co-treated with gallocatechol co-treated with epigallocatechin gallate co-treated with epicatechin gallate] inhibits the reaction [Hydrogen Peroxide results in decreased phosphorylation of CREB1 protein] (PMID 29061316)
- [Gallic Acid co-treated with gallocatechol co-treated with epigallocatechin gallate co-treated with epicatechin gallate] affects the reaction [Hydrogen Peroxide affects the expression of CRY1 mRNA] (PMID 29061316)
- [Gallic Acid co-treated with gallocatechol co-treated with epigallocatechin gallate co-treated with epicatechin gallate] affects the reaction [Hydrogen Peroxide affects the expression of CRY2 mRNA] (PMID 29061316)
- epicatechin gallate binds to and results in decreased activity of DHFR protein (PMID 20054477)
- [Gallic Acid co-treated with gallocatechol co-treated with epigallocatechin gallate co-treated with epicatechin gallate] inhibits the reaction [Hydrogen Peroxide results in decreased expression of DNM1L protein] (PMID 29061316)
- [Gallic Acid co-treated with gallocatechol co-treated with epigallocatechin gallate co-treated with epicatechin gallate] inhibits the reaction [Hydrogen Peroxide results in decreased expression of FIS1 protein] (PMID 29061316)
- [Gallic Acid co-treated with gallocatechol co-treated with epigallocatechin gallate co-treated with epicatechin gallate] results in increased expression of HMOX1 protein (PMID 29061316)
- [epigallocatechin gallate co-treated with gallocatechol co-treated with epicatechin gallate co-treated with Catechin analog] inhibits the reaction [Lipopolysaccharides results in increased secretion of IL1B protein] (PMID 26187476)
- epicatechin gallate inhibits the reaction [Lipopolysaccharides results in increased secretion of IL6 protein] (PMID 26187476)
- [epigallocatechin gallate co-treated with gallocatechol co-treated with epicatechin gallate co-treated with Catechin analog] inhibits the reaction [Lipopolysaccharides results in increased secretion of IL6 protein] (PMID 26187476)
- [Gallic Acid co-treated with gallocatechol co-treated with epigallocatechin gallate co-treated with epicatechin gallate] inhibits the reaction [Hydrogen Peroxide results in decreased expression of MFN1 protein] (PMID 29061316)
- epicatechin gallate inhibits the reaction [Tetradecanoylphorbol Acetate results in increased expression of MPO protein] (PMID 26187476)
- [epigallocatechin gallate co-treated with gallocatechol co-treated with epicatechin gallate co-treated with Catechin analog] inhibits the reaction [Tetradecanoylphorbol Acetate results in increased expression of MPO protein] (PMID 26187476)
- [Gallic Acid co-treated with gallocatechol co-treated with epigallocatechin gallate co-treated with epicatechin gallate] inhibits the reaction [Hydrogen Peroxide results in decreased expression of ND1 protein] (PMID 29061316)
- [Gallic Acid co-treated with gallocatechol co-treated with epigallocatechin gallate co-treated with epicatechin gallate] inhibits the reaction [Hydrogen Peroxide results in decreased expression of NDUFS1 mRNA] (PMID 29061316)
- [Gallic Acid co-treated with gallocatechol co-treated with epigallocatechin gallate co-treated with epicatechin gallate] affects the localization of NFE2L2 protein (PMID 29061316)
- [epigallocatechin gallate co-treated with gallocatechol co-treated with epicatechin gallate co-treated with Catechin analog] inhibits the reaction [Tetradecanoylphorbol Acetate results in increased expression of NOS2 protein] (PMID 26187476)
- [Gallic Acid co-treated with gallocatechol co-treated with epigallocatechin gallate co-treated with epicatechin gallate] results in increased expression of NQO1 protein (PMID 29061316)
- [epicatechin gallate co-treated with gallocatechol] results in increased activity of NR1H4 protein (PMID 22178739)
- [Gallic Acid co-treated with gallocatechol co-treated with epigallocatechin gallate co-treated with epicatechin gallate] affects the reaction [Hydrogen Peroxide affects the expression of PER1 mRNA] (PMID 29061316)
- [Gallic Acid co-treated with gallocatechol co-treated with epigallocatechin gallate co-treated with epicatechin gallate] affects the reaction [Hydrogen Peroxide affects the expression of PER2 mRNA] (PMID 29061316)
- epicatechin gallate inhibits the reaction [Tetradecanoylphorbol Acetate results in increased expression of RELA protein] (PMID 26187476)
- [epigallocatechin gallate co-treated with gallocatechol co-treated with epicatechin gallate co-treated with Catechin analog] inhibits the reaction [Tetradecanoylphorbol Acetate results in increased expression of RELA protein] (PMID 26187476)
- [Gallic Acid co-treated with gallocatechol co-treated with epigallocatechin gallate co-treated with epicatechin gallate] affects the reaction [Hydrogen Peroxide affects the expression of SIRT1 protein] (PMID 29061316)
- [epigallocatechin gallate co-treated with gallocatechol co-treated with epicatechin gallate co-treated with Catechin analog] results in increased activity of SOD2 protein (PMID 26187476)
- [epigallocatechin gallate co-treated with gallocatechol co-treated with epicatechin gallate co-treated with Catechin analog] inhibits the reaction [Tetradecanoylphorbol Acetate results in increased expression of TLR4 protein] (PMID 26187476)
- epicatechin gallate inhibits the reaction [Lipopolysaccharides results in increased secretion of TNF protein] (PMID 26187476)
- [epigallocatechin gallate co-treated with gallocatechol co-treated with epicatechin gallate co-treated with Catechin analog] inhibits the reaction [Lipopolysaccharides results in increased secretion of TNF protein] (PMID 26187476)
- [Gallic Acid co-treated with gallocatechol co-treated with epigallocatechin gallate co-treated with epicatechin gallate] inhibits the reaction [Hydrogen Peroxide results in decreased expression of UQCRC2 protein] (PMID 29061316)

Effects on cell and tissue processes:
- BMAL1 protein affects the reaction [[Gallic Acid co-treated with gallocatechol co-treated with epigallocatechin gallate co-treated with epicatechin gallate] inhibits the reaction [Hydrogen Peroxide results in increased apoptotic process]], in Neurons, Cell Line, Tumor (PMID 29061316)
- [Gallic Acid co-treated with gallocatechol co-treated with epigallocatechin gallate co-treated with epicatechin gallate] inhibits the reaction [Hydrogen Peroxide results in increased apoptotic process], in Neurons, Cell Line, Tumor (PMID 29061316)
- [Gallic Acid co-treated with gallocatechol co-treated with epigallocatechin gallate co-treated with epicatechin gallate] inhibits the reaction [Hydrogen Peroxide results in decreased ATP biosynthetic process], in Neurons, Cell Line, Tumor (PMID 29061316)
- [Gallic Acid co-treated with gallocatechol co-treated with epigallocatechin gallate co-treated with epicatechin gallate] inhibits the reaction [Hydrogen Peroxide affects calcium ion homeostasis], in Neurons, Cell Line, Tumor (PMID 29061316)
- epicatechin gallate inhibits the reaction [Tetradecanoylphorbol Acetate results in increased hypochlorous acid biosynthetic process], in Neutrophils, Cells, Cultured (PMID 26187476)
- [epigallocatechin gallate co-treated with gallocatechol co-treated with epicatechin gallate co-treated with Catechin analog] inhibits the reaction [Tetradecanoylphorbol Acetate results in increased hypochlorous acid biosynthetic process], in Neutrophils, Cells, Cultured (PMID 26187476)
- epicatechin gallate results in increased negative regulation of hydrogen peroxide biosynthetic process, in Neutrophils, Cells, Cultured (PMID 26187476)
- [epigallocatechin gallate co-treated with gallocatechol co-treated with epicatechin gallate co-treated with Catechin analog] results in increased negative regulation of hydrogen peroxide biosynthetic process, in Neutrophils, Cells, Cultured (PMID 26187476)
- epicatechin gallate results in increased positive regulation of cell death, in Neutrophils, Cells, Cultured (PMID 26187476)
- epicatechin gallate inhibits the reaction [Tetradecanoylphorbol Acetate results in increased positive regulation of hydrogen peroxide biosynthetic process], in Neutrophils, Cells, Cultured (PMID 26187476)
- [epigallocatechin gallate co-treated with gallocatechol co-treated with epicatechin gallate co-treated with Catechin analog] inhibits the reaction [Tetradecanoylphorbol Acetate results in increased positive regulation of hydrogen peroxide biosynthetic process], in Neutrophils, Cells, Cultured (PMID 26187476)
- epicatechin gallate inhibits the reaction [N-Formylmethionine Leucyl-Phenylalanine results in increased positive regulation of neutrophil chemotaxis], in Neutrophils, Cells, Cultured (PMID 26187476)
- [epigallocatechin gallate co-treated with gallocatechol co-treated with epicatechin gallate co-treated with Catechin analog] inhibits the reaction [N-Formylmethionine Leucyl-Phenylalanine results in increased positive regulation of neutrophil chemotaxis], in Neutrophils, Cells, Cultured (PMID 26187476)
- epicatechin gallate inhibits the reaction [Lipopolysaccharides results in increased positive regulation of nitric oxide biosynthetic process], in Neutrophils, Cells, Cultured (PMID 26187476)
- [epigallocatechin gallate co-treated with gallocatechol co-treated with epicatechin gallate co-treated with Catechin analog] inhibits the reaction [Lipopolysaccharides results in increased positive regulation of nitric oxide biosynthetic process], in Neutrophils, Cells, Cultured (PMID 26187476)
- epicatechin gallate promotes the reaction [Zymosan results in increased positive regulation of phagocytosis], in Neutrophils, Cells, Cultured (PMID 26187476)
- [epigallocatechin gallate co-treated with gallocatechol co-treated with epicatechin gallate co-treated with Catechin analog] promotes the reaction [Zymosan results in increased positive regulation of phagocytosis], in Neutrophils, Cells, Cultured (PMID 26187476)
- [epigallocatechin gallate co-treated with gallocatechol co-treated with epicatechin gallate co-treated with Catechin analog] promotes the reaction [N-Formylmethionine Leucyl-Phenylalanine results in increased positive regulation of release of sequestered calcium ion into cytosol], in Neutrophils, Cells, Cultured (PMID 26187476)
- epicatechin gallate inhibits the reaction [Tetradecanoylphorbol Acetate results in increased positive regulation of superoxide anion generation], in Neutrophils, Cells, Cultured (PMID 26187476)
- [epigallocatechin gallate co-treated with gallocatechol co-treated with epicatechin gallate co-treated with Catechin analog] inhibits the reaction [Tetradecanoylphorbol Acetate results in increased positive regulation of superoxide anion generation], in Neutrophils, Cells, Cultured (PMID 26187476)
- [epigallocatechin gallate co-treated with gallocatechol co-treated with epicatechin gallate co-treated with Catechin analog] inhibits the reaction [Zymosan results in increased positive regulation of superoxide anion generation], in Neutrophils, Cells, Cultured (PMID 26187476)
- [epigallocatechin gallate co-treated with gallocatechol co-treated with epicatechin gallate co-treated with Catechin analog] results in increased positive regulation of superoxide dismutase activity, in Neutrophils, Cells, Cultured (PMID 26187476)
- BMAL1 protein affects the reaction [[Gallic Acid co-treated with gallocatechol co-treated with epigallocatechin gallate co-treated with epicatechin gallate] inhibits the reaction [Hydrogen Peroxide results in increased reactive oxygen species biosynthetic process]], in Neurons, Cell Line, Tumor (PMID 29061316)
- [Gallic Acid co-treated with gallocatechol co-treated with epigallocatechin gallate co-treated with epicatechin gallate] inhibits the reaction [Hydrogen Peroxide results in increased reactive oxygen species biosynthetic process], in Neurons, Cell Line, Tumor (PMID 29061316)
- BMAL1 protein affects the reaction [[Gallic Acid co-treated with gallocatechol co-treated with epigallocatechin gallate co-treated with epicatechin gallate] inhibits the reaction [Hydrogen Peroxide affects regulation of mitochondrial membrane potential]], in Neurons, Cell Line, Tumor (PMID 29061316)
- [Gallic Acid co-treated with gallocatechol co-treated with epigallocatechin gallate co-treated with epicatechin gallate] inhibits the reaction [Hydrogen Peroxide affects regulation of mitochondrial membrane potential], in Neurons, Cell Line, Tumor (PMID 29061316)
